Organism: Geobacillus stearothermophilus (Bacillus stearothermophilus)

Member: Transketolase, gene tkt, UniProt A0A0I9QGZ2, EC 2.2.1.1
  D-sedoheptulose 7-phosphate + D-glyceraldehyde 3-phosphate = aldehydo-D-ribose 5-phosphate + D-xylulose 5-phosphate [RHEA:10508]
  Cofactors: Mg(2+), Ca(2+), Mn(2+), Co(2+), thiamine diphosphate
  Evidence for the pathway: curator inference

Pathway: pentose phosphate pathway (carbohydrate degradation) in Geobacillus stearothermophilus (Bacillus stearothermophilus).
